Protein phosphatase inhibitor 1
Organism: Homo sapiens
Source: UniProt family, family

Members (3):
1. PPP1R1A, PPP1R1B, PPP1R1C